OptFlux repository model iWV1314: Steroid biosynthesis
Organism: an organism that the file does not name
30 reactions and 22 genes.

1. Squalene synthase (r1428), EC 2.5.1.21
   2 2-trans,6-trans-farnesyl diphosphate_C15H28O7P2 + NADPH_C21H30N7O17P3 => NADP(+)_C21H28N7O17P3 + squalene_C30H50 + 2 diphosphate_H4O7P2  (cytosol)
   Genes: AO090010000204

2. Squalene monooxygenase (r1429), EC 1.14.99.7
   oxygen + NADP(+)_C21H28N7O17P3 + squalene_C30H50 => (S)-2,3-epoxysqualene_C30H50O + NADPH_C21H30N7O17P3  (cytosol)
   Genes: AO090701000685

3. C-4 methyl sterol oxidase (r1452), EC 1.14.13.72
   episterol_C28H46O + oxygen + NADPH_C21H30N7O17P3 => NADP(+)_C21H28N7O17P3 + 5,7,24(28)-ergostatrienol_C28H45O  (cytosol)
   Genes: AO090010000667

4. Sterol C-22 desaturase (r1454), EC 1.14.14.-
   oxygen + 5,7,24(28)-ergostatrienol_C28H45O + NADPH_C21H30N7O17P3 => NADP(+)_C21H28N7O17P3 + 5,7,22,24(28)-ergostatetraenol_C28H42O  (cytosol)
   Genes: AO090003000954

5. c-24(28) sterol reductase (r1456), EC 1.3.1.71
   NADPH_C21H30N7O17P3 + 5,7,22,24(28)-ergostatetraenol_C28H42O => ergosterol_C28H44O + NADP(+)_C21H28N7O17P3  (cytosol)
   Genes: AO090026000130

6. c-24(28) sterol reductase (r1455), EC 1.3.1.71
   NADPH_C21H30N7O17P3 + 5,7,22,24(28)-ergostatetraenol_C28H42O => ergosterol_C28H44O + NADP(+)_C21H28N7O17P3  (cytosol)
   Genes: AO090012000966

7. c-24(28) sterol reductase (r1457), EC 1.3.1.71
   NADPH_C21H30N7O17P3 + 5,7,22,24(28)-ergostatetraenol_C28H42O => ergosterol_C28H44O + NADP(+)_C21H28N7O17P3  (cytosol)
   Genes: AO090005000559

8. C-4 methyl sterol oxidase (r1451), EC 1.14.13.72
   episterol_C28H46O + oxygen + NADPH_C21H30N7O17P3 => NADP(+)_C21H28N7O17P3 + 5,7,24(28)-ergostatrienol_C28H45O  (cytosol)
   Genes: AO090005000286

9. C-4 methyl sterol oxidase (r1453), EC 1.14.13.72
   episterol_C28H46O + oxygen + NADPH_C21H30N7O17P3 => NADP(+)_C21H28N7O17P3 + 5,7,24(28)-ergostatrienol_C28H45O  (cytosol)
   Genes: AO090206000001

10. C-14 sterol reductase (r1436), EC 1.3.1.70
   NADPH_C21H30N7O17P3 + 4,4-dimethylcholesta-8,14,24-trienol_C29H46O => 14-demethyllanosterol_C29H48O + NADP(+)_C21H28N7O17P3  (cytosol)
   Genes: AO090009000362

11. C-4 methyl sterol oxidase (r1438), EC 1.14.13.72
   3 oxygen + 14-demethyllanosterol_C29H48O => intermediate methylzymosterol I  (cytosol)
   Genes: AO090005000286

12. C-3 sterol dehydrogenase (r1441), EC 1.1.1.170
   intermediate methylzymosterol I => intermediate methylzymosterol II + CO2_CO2  (cytosol)
   Genes: AO090120000187

13. C-3 sterol keto reductase (r1442), EC 1.1.1.270
   intermediate methylzymosterol II + NADPH_C21H30N7O17P3 => 4alpha-methylzymosterol_C28H46O + NADP(+)_C21H28N7O17P3  (cytosol)
   Genes: AO090003001070

14. C-4 methyl sterol oxidase (r1443), EC 1.14.13.72
   3 oxygen + 4alpha-methylzymosterol_C28H46O => intermediate zymosterol I  (cytosol)
   Genes: AO090005000286

15. C-3 sterol dehydrogenase (r1446), EC 1.1.1.170
   intermediate zymosterol I => intermediate zymosterol II + CO2_CO2  (cytosol)
   Genes: AO090120000187

16. C-3 sterol keto reductase (r1447), EC 1.1.1.270
   intermediate zymosterol II + NADPH_C21H30N7O17P3 => NADP(+)_C21H28N7O17P3 + zymosterol_C27H44O  (cytosol)
   Genes: AO090003001070

17. Sterol 24-c-methyltransferase (r1449), EC 2.1.1.41
   zymosterol_C27H44O + S-adenosyl-L-methionine_C15H22N6O5S => fecosterol_C28H46O + S-adenosyl-L-homocysteine_C14H20N6O5S  (cytosol)
   Genes: AO090012000932

18. C-8 sterol isomerase (r1450), EC 5.-.-.-
   fecosterol_C28H46O => episterol_C28H46O  (cytosol)
   Genes: AO090003000904

19. Sterol 24-c-methyltransferase (r1448), EC 2.1.1.41
   zymosterol_C27H44O + S-adenosyl-L-methionine_C15H22N6O5S => fecosterol_C28H46O + S-adenosyl-L-homocysteine_C14H20N6O5S  (cytosol)
   Genes: AO090011000289

20. C-4 methyl sterol oxidase (r1445), EC 1.14.13.72
   3 oxygen + 4alpha-methylzymosterol_C28H46O => intermediate zymosterol I  (cytosol)
   Genes: AO090206000001

21. C-4 methyl sterol oxidase (r1444), EC 1.14.13.72
   3 oxygen + 4alpha-methylzymosterol_C28H46O => intermediate zymosterol I  (cytosol)
   Genes: AO090010000667

22. C-4 methyl sterol oxidase (r1439), EC 1.14.13.72
   3 oxygen + 14-demethyllanosterol_C29H48O => intermediate methylzymosterol I  (cytosol)
   Genes: AO090010000667

23. C-4 methyl sterol oxidase (r1440), EC 1.14.13.72
   3 oxygen + 14-demethyllanosterol_C29H48O => intermediate methylzymosterol I  (cytosol)
   Genes: AO090206000001

24. C-14 sterol reductase (r1437), EC 1.3.1.70
   NADPH_C21H30N7O17P3 + 4,4-dimethylcholesta-8,14,24-trienol_C29H46O => 14-demethyllanosterol_C29H48O + NADP(+)_C21H28N7O17P3  (cytosol)
   Genes: AO090023000728

25. Oxidosqualene lanosterol cyclase (r1430), EC 5.4.99.7
   (S)-2,3-epoxysqualene_C30H50O => lanosterol_C30H50O  (cytosol)
   Genes: AO090102000611

26. Sterol 14-demethylase (r1434), EC 1.14.13.70
   oxygen [cytosol] + FADH2_C27H35N9O15P2 [mitochondria] + lanosterol_C30H50O [cytosol] => FAD_C27H33N9O15P2 [mitochondria] + 4,4-dimethylcholesta-8,14,24-trienol_C29H46O [cytosol]
   Genes: AO090020000357

27. Sterol 14-demethylase (r1433), EC 1.14.13.70
   oxygen [cytosol] + FADH2_C27H35N9O15P2 [mitochondria] + lanosterol_C30H50O [cytosol] => FAD_C27H33N9O15P2 [mitochondria] + 4,4-dimethylcholesta-8,14,24-trienol_C29H46O [cytosol]
   Genes: AO090003000205

28. Sterol 14-demethylase (r1435), EC 1.14.13.70
   oxygen [cytosol] + FADH2_C27H35N9O15P2 [mitochondria] + lanosterol_C30H50O [cytosol] => FAD_C27H33N9O15P2 [mitochondria] + 4,4-dimethylcholesta-8,14,24-trienol_C29H46O [cytosol]
   Genes: AO090026000842

29. Oxidosqualene lanosterol cyclase (r1432), EC 5.4.99.7
   (S)-2,3-epoxysqualene_C30H50O => lanosterol_C30H50O  (cytosol)
   Genes: AO090166000068

30. Oxidosqualene lanosterol cyclase (r1431), EC 5.4.99.7
   (S)-2,3-epoxysqualene_C30H50O => lanosterol_C30H50O  (cytosol)
   Genes: AO090020000194